ETNK2 (ethanolamine kinase 2)
Signalling relations curated in SPIKE. Organism: Homo sapiens.

Interacts with: NOL3 (IP) [PMID 16189514]